ELP1 (inhibitor of kappa light polypeptide gene enhancer in B-cells, kinase complex-associated protein)
Signalling relations curated in SPIKE. Organism: Homo sapiens.

Interacts with: CCT5 (IP) [PMID 16169070]; PLP2 (IP) [PMID 16169070]; MRPL42 (IP) [PMID 16169070]; MAPK8 (IP) [PMID 16713569]; MAN2A2 (IP) [PMID 16169070]; MCC (Y2H) [PMID 17145710]; CHUK (IP) [PMID 10747026, 16713569]; GSK3B (Y2H) [PMID 17145710]; PBX2 (Y2H) [PMID 14667819, 17145710]; NDUFB9 (IP) [PMID 16169070]; NFKBIA (Y2H) [PMID 14743216, 17145710]; NIPSNAP3A (IP) [PMID 16169070]; CSTF2 (IP) [PMID 16169070, 16713569]; HTT (IP) [PMID 15383276, 16713569]; CDKN2B (IP) [PMID 16169070]; TAC3 (IP) [PMID 16169070]; MAP3K7 (Y2H) [PMID 10094049, 17145710]; SDHAF2 (Y2H) [PMID 16169070]; TTR (IP) [PMID 16169070]; BARD1 (IP) [PMID 15383276, 16713569]; IKBKB (IP) [PMID 16713569]; BAG6 (IP) [PMID 16169070, 16713569]; TXNDC9 (IP) [PMID 16169070]; PLK2 (Y2H) [PMID 17145710]; SNAPIN (IP) [PMID 16169070]